One subsystem of iECIAI1_1343, a genome-scale metabolic model of Escherichia coli IAI1: 15 reactions and 19 genes.
The model file names no subsystems; reactions are grouped by the subsystem or pathway that their identifiers have in BiGG, VMH, KEGG or MetaCyc, so a group may be only a fragment of its pathway.

1. Allantoinase, EC 3.5.2.5
   Allantoin + H2O → Allantoate + H+  (cytosol)
   Genes: allB

2. Carbamate kinase, EC 2.7.2.2
   ATP C10H12N5O13P3 + CO2 + Ammonium ⇌ ADP C10H12N5O10P2 + Carbamoyl phosphate + 2 H+  (cytosol)
   Genes: ybcF or yahI or yqeA

3. NADH:flavorubredoxin oxidoreductase, EC 1.7.1.14
   H+ + NADH + 2 Nitric oxide → H2O + Nitrous oxide + NAD+  (cytosol)
   Genes: norV and norW

4. Nitrate reductase (Ubiquinol-8)
   Nitrate [periplasm] + Ubiquinol-8 [cytosol] → H2O [periplasm] + Nitrite [periplasm] + Ubiquinone-8 [cytosol]
   Genes: (napB and napA) and napC and napG and napH

5. Nitrite Reductase (Ubiquinole-8, periplasm)
   2 H+ [periplasm] + Nitrite [periplasm] + 3 Ubiquinol-8 [cytosol] → 2 H2O [periplasm] + Ammonium [periplasm] + 3 Ubiquinone-8 [cytosol]
   Genes: nrfA and nrfB and nrfC and nrfD

6. Nitrite Reductase (Menaquinole-8, periplasm)
   2 H+ [periplasm] + 3 Menaquinol 8 [cytosol] + Nitrite [periplasm] → 2 H2O [periplasm] + 3 Menaquinone 8 [cytosol] + Ammonium [periplasm]
   Genes: nrfA and nrfB and nrfC and nrfD

7. Nitrate reductase (Menaquinol-8) (periplasm), EC 1.7.99.4
   Menaquinol 8 [cytosol] + Nitrate [periplasm] → H2O [periplasm] + Menaquinone 8 [cytosol] + Nitrite [periplasm]
   Genes: (napB and napA) and napC

8. Nitric oxide dioxygenase, EC 1.14.12.17
   NADH + 2 Nitric oxide + 2 O2 → H+ + NAD+ + 2 Nitrate  (cytosol)
   Genes: hmp

9. Nitric oxide dioxygenase, EC 1.14.12.17
   NADPH + 2 Nitric oxide + 2 O2 → H+ + NADP+ + 2 Nitrate  (cytosol)
   Genes: hmp

10. Oxamate transcarbamoylase, EC 2.1.3.5
   Oxalureate + Phosphate → Carbamoyl phosphate + Oxamate  (cytosol)

11. Ureidoglycolate hydrolase, EC 3.5.3.19, 3.5.1.116
   H2O + 2 H+ + (-)-Ureidoglycolate → CO2 + Glyoxylate + 2 Ammonium  (cytosol)
   Genes: allA

12. 4-(2-Aminoethyl)-1,2-benzenediol:oxygen oxidoreductase(deaminating)(flavin-containing), EC 1.4.3.4, 1.4.9.2, 1.4.3.21, 1.4.99.4
   Dopamine + H2O + O2 → 3,4-Dihydroxyphenylacetaldehyde + Hydrogen peroxide + Ammonium  (periplasm)
   Genes: tynA

13. Cyanate aminohydrolase, EC 4.2.1.104
   Cyanate + 3 H+ + Bicarbonate → 2 CO2 + Ammonium  (cytosol)
   Genes: cynS

14. Phenethylamine oxidase, EC 1.4.3.4, 1.4.3.22, 1.4.3.21, 1.4.3.6
   H2O + O2 + Phenethylamine → Hydrogen peroxide + Ammonium + Phenylacetaldehyde  (periplasm)
   Genes: tynA

15. Tyramine:oxygen oxidoreductase(deaminating)(flavin-containing) (periplasm), EC 1.4.3.4, 1.4.3.22, 1.4.9.2, 1.4.3.21, 1.4.99.4
   H2O + O2 + Tyramine → 4-Hydroxyphenylacetaldehyde + Hydrogen peroxide + Ammonium  (periplasm)
   Genes: tynA

Subsystem: Nitrogen metabolism